RAB7B: pathway-derived functional interactions
Reactome functional interaction network. Organism: Homo sapiens.

- RAB7B is acted on by [activation] TBC1D15.